L-Amino acid ligase
KEGG ortholog K19112
Symbol: tblF, tabS
EC: 6.3.2.-

Reactions catalysed
- ATP + Tabtoxinine-beta-lactam + L-Threonine <=> ADP + Orthophosphate + Tabtoxin (R10892)

Pathways
- Monobactam biosynthesis (map00261)
- Biosynthesis of secondary metabolites (map01110)

References
- Wencewicz TA and Walsh CT. Pseudomonas syringae self-protection from tabtoxinine-beta-lactam by ligase TblF and acetylase Ttr. Biochemistry 51:7712-25 (2012) doi:10.1021/bi3011384
- Arai T et al. L-amino acid ligase from Pseudomonas syringae producing tabtoxin can be used for enzymatic synthesis of various functional peptides. Appl Environ Microbiol 79:5023-9 (2013) doi:10.1128/AEM.01003-13
